8-bromo-cyclic-ADP-ribose
Mus musculus, Comparative Toxicogenomics Database, MeSH C493642

Interactions in context:
- 8-bromo-cyclic-ADP-ribose inhibits the reaction [imeglimin promotes the reaction [Glucose results in increased secretion of INS1 protein]] (PMID 34523242)
